DUO1 (SGD:S000003029)
Organism: Saccharomyces cerevisiae S288C
Type: Gene Ontology causal activity model

Annotated activities:
- DUO1 acts in positive regulation of microtubule polymerization [direct assay: PMID 15664196]
- DUO1 acts in attachment of spindle microtubules to kinetochore [direct assay: PMID 17620411]
- DUO1 acts in positive regulation of attachment of spindle microtubules to kinetochore [direct assay: PMID 20479465]
Other statements:
- DUO1 (contributes to microtubule binding) [direct assay: PMID 15664196]
- DUO1 (contributes to microtubule plus-end binding) [direct assay: PMID 17620411]
- DUO1 (part of DASH complex) [direct assay: PMID 15664196]